MNXR155898: Lipopolysaccharide with a very long O-antigenconsisting of 15 repeat unitsgroup O:9 46 27 export

Reaction: Periplasmic lipopolysaccharide group O:9 46 27 with a very long O antigen polysaccharide (MNXM1092205) [side 1] = Periplasmic lipopolysaccharide group O:9 46 27 with a very long O antigen polysaccharide (MNXM1092205) [side 2]
Mass and charge balanced. Transport between compartments.

The same reaction in each source database:
- BiGG DM_LPS9_46_27_VL_p (Lipopolysaccharide with a very long O-antigenconsisting of 15 repeat unitsgroup O:9 46 27 export): Periplasmic lipopolysaccharide group O:9 46 27 with a very long O antigen polysaccharide [model boundary] = Periplasmic lipopolysaccharide group O:9 46 27 with a very long O antigen polysaccharide [periplasm]
